Organism: Saccharomyces cerevisiae S288C
Location: Membrane; Multi-pass membrane protein (Potential)
General function: Involved in transporter activity

Metabolites:
hydron

Gene Ontology:
Component: cell part; membrane
Function: transporter activity
Process: sodium ion transport; transmembrane transport; establishment of localization; transport; ion transport; cation transport; monovalent inorganic cation transport

References:
PMID 7900425, PMID 9169873, PMID 2169608, PMID 14562106, PMID 12872131, PMID 17330950, PMID 17563356, PMID 18407956

Protein: Uncharacterized transporter YNR013C (PHO91, YNR013C, UniProt P27514)